Reaction: O2 + (S)-N-Methylcoclaurine <-> H2O + 3'-Hydroxy-N-methyl-(S)-coclaurine (SABIO-RK)